Organism: Homo sapiens
Source: GPCRdb, subfamily

Members (3):
- ADGRB1, ADGRB2, ADGRB3

Category: ADGRB